Dihydralazine
Rattus norvegicus, Comparative Toxicogenomics Database, MeSH D004078

Effects on cell and tissue processes:
- Dihydralazine results in decreased lipid oxidation, in Aorta, Muscle, Smooth, Vascular (PMID 25464244)
- [Dihydralazine results in decreased lipid oxidation] which results in decreased abundance of Malondialdehyde, in Aorta, Muscle, Smooth, Vascular (PMID 25464244)
- Dihydralazine results in increased negative regulation of Ras protein signal transduction, in Aorta, Muscle, Smooth, Vascular (PMID 25464244)
- Dihydralazine results in increased negative regulation of superoxide anion generation, in Aorta, Muscle, Smooth, Vascular (PMID 25464244)
- Dihydralazine results in increased positive regulation of glutathione peroxidase activity, in Aorta, Muscle, Smooth, Vascular (PMID 25464244)
- Dihydralazine results in increased positive regulation of superoxide dismutase activity, in Aorta, Muscle, Smooth, Vascular (PMID 25464244)
- Dihydralazine results in decreased regulation of blood pressure, in Blood Vessels (PMID 525373, 6085384)
